Organism: Homo sapiens

Regulation collected from pathway and interaction resources:
1. Binding partners, no direction known: DDX19B [HPRD, SPIKE; PMID 16169070]; GADD45G [HPRD, HuRI, IntAct, SPIKE; PMID 16189514, 25416956, 31515488, 32296183]; KRT40 [HuRI, IntAct; PMID 25416956, 32296183]

Intercellular roles and location: intracellular

Target: RWDD2B
Identifier: P57060
Protein name: RWD domain-containing protein 2B